Organism: Homo sapiens
Cofactors: Pyridoxal 5'-phosphate
EC: 4.1.1.29
Copies in the complex: 2

Reactions catalysed:
3-Sulfinoalanine => Hypotaurine + Carbon dioxide
Cysteic acid => Taurine + Carbon dioxide

Enzyme or complex: Cysteine sulfinic acid decarboxylase (CSAD, UniProt Q9Y600)